Ligand: EPN1
Organism: Homo sapiens
Protein name: Epsin-1

Receptors in cell-cell communication lists:
ERBB3 (Receptor tyrosine-protein kinase erbB-3): listed by Cellinker (via LIANA)